An enzyme

Reaction
* an alkylmercury + H+ = an alkane + Hg2+

Reactions in KEGG
* Alkylmercury + H+ <=> Alkane + Mercury(2+) (R03529)
* Methylmercury + H+ <=> Methane + Mercury(2+) (R09339)

Substrates
* alkylmercury; H+

Products
* alkane; Hg2+

This enzyme is alkylmercury lyase.
EC 4.99.1.2
Class: Lyases > Other lyases > Sole sub-subclass for lyases that do not belong in the other subclasses
Systematic name: alkylmercury mercury(II)-lyase (alkane-forming)
Also called: organomercury lyase; organomercurial lyase; alkylmercury mercuric-lyase

Comment
* Acts on CH3Hg+ and a number of other alkylmercury compounds, in the presence of cysteine or other thiols, liberating mercury as a mercaptide.

Orthologs
* alkylmercury lyase (K00221)

History
* EC 4.99.1.2 created 1978

References
* Tezuka T and Tonomura K. Purification and properties of an enzyme catalyzing the splitting of carbon-mercury linkages from mercury-resistant Pseudomonas K-62 strain. I. Splitting enzyme 1. J Biochem (Tokyo) 80:79-87 (1976) PMID:9382
